Cytochrome c-mediated apoptotic response

Organism: Homo sapiens
Source: Reactome R-HSA-111461

Upon its release from the mitochondrial intermembrane space, cytochrome c (CYSC) binds to and causes an ATP-mediated conformational change in the cytoplasmic adaptor protein apoptotic protease‑activating factor 1 (APAF1). This conformational change triggers the formation of procaspase-9-activating oligomeric protein complex named apoptosome. The active caspase‑9 holoenzyme activates downstream effector caspases‑3 and ‑7. The activated effector caspases then cleave various cellular proteins.
Evidence (PubMed): 15184073, 11711427

Parent pathway: Apoptotic factor-mediated response
Contains the pathways:
- Formation of apoptosome (followed by: Activation of caspases through apoptosome-mediated cleavage)
- Activation of caspases through apoptosome-mediated cleavage

Members (sub-pathways included) (13): APAF1, APIP, AVEN, CARD8, CASP3, CASP7, CASP9, CYCS, DIABLO, MAPK1, MAPK3, UACA, XIAP